Organism: Bos taurus
Type: enzyme
EC: 5.4.2.2
General function: Carbohydrate transport and metabolism
Specific function: This enzyme participates in both the breakdown and synthesis of glucose.

Reactions
Glucose 1-phosphate <=> Glucose 6-phosphate
Ribose 1-phosphate <=> D-Ribose 5-phosphate
Uridine diphosphate glucose => Glucose 1-phosphate

Pathways
Galactose Metabolism (SMP0087225); Gluconeogenesis (SMP0087223); Nucleotide Sugars Metabolism (SMP0087205); Pentose Phosphate Pathway (SMP0087246); Starch and Sucrose Metabolism (SMP0087252)

Associated metabolites
Magnesium; Glucose 1-phosphate

Protein: Phosphoglucomutase-1 (gene PGM1, UniProt Q08DP0, BMDBP00446)